Organism: Listeria monocytogenes serovar 1/2a (strain ATCC BAA-679 / EGD-e)

Sub-pathway: L-leucine from 3-methyl-2-oxobutanoate
Step 1 of 4: 2-isopropylmalate synthase, gene leuA (lmo1987), UniProt Q8Y5R9, EC 2.3.3.13
  3-methyl-2-oxobutanoate + acetyl-CoA + H2O = (2S)-2-isopropylmalate + CoA + H(+) [RHEA:21524]
  Cofactors: Mn(2+)
  Location: Cytoplasm
  Evidence for the pathway: by sequence model
Step 2 of 4: 3-isopropylmalate dehydratase large subunit, gene leuC (lmo1989), UniProt Q8Y5R7, EC 4.2.1.33
  (2R,3S)-3-isopropylmalate = (2S)-2-isopropylmalate [RHEA:32287]
  Cofactors: [4Fe-4S] cluster
  Function: Catalyzes the isomerization between 2-isopropylmalate and 3-isopropylmalate, via the formation of 2-isopropylmaleate.
  Evidence for the pathway: by sequence model
Step 2 of 4: 3-isopropylmalate dehydratase small subunit, gene leuD (lmo1990), UniProt Q8Y5R6, EC 4.2.1.33
  (2R,3S)-3-isopropylmalate = (2S)-2-isopropylmalate [RHEA:32287]
  Function: Catalyzes the isomerization between 2-isopropylmalate and 3-isopropylmalate, via the formation of 2-isopropylmaleate.
  Evidence for the pathway: by sequence model
Step 3 of 4: 3-isopropylmalate dehydrogenase, gene leuB (lmo1988), UniProt Q8Y5R8, EC 1.1.1.85
  (2R,3S)-3-isopropylmalate + NAD(+) = 4-methyl-2-oxopentanoate + CO2 + NADH [RHEA:32271]
  Cofactors: Mg(2+), Mn(2+)
  Location: Cytoplasm
  Evidence for the pathway: by sequence model

Pathway: L-leucine biosynthesis (amino-acid biosynthesis) in Listeria monocytogenes serovar 1/2a (strain ATCC BAA-679 / EGD-e).
